Caption: a The pathway identified in this work shows the enzymatic (for the monocyclic) and nonenzymatic (for the mero- and polycyclic) chemical conversions, where 6 is the core backbone and AspoA acts as a pathway switch. b The proposed mechanism of conversion of 7 or 8 to 2 or 1 via protonation of the C21 carbonyl group under acidic conditions and the proposed mechanism of AspoA-catalysed isomerization of 7 or 8 to 11 or 12 by Glu538-mediated protonation of the C21 carbonyl group.
Paper: Berberine bridge enzyme-like oxidase-catalysed double bond isomerization acts as the pathway switch in cytochalasin synthesis. Jin-Mei Zhang, et al. Nat Commun. 2022;13:225. PMC8752850, F3
Pathway figure: Proposed biosynthetic pathway of the aspochalasin family of compounds
